Pathway: peptidoglycan biosynthesis
Organism: Enterobacter cloacae subsp. cloacae (strain ATCC 13047 / DSM 30054 / NBRC 13535 / NCTC 10005 / WDCM 00083 / NCDC 279-56)

Class: Cell wall biogenesis

Member: UDP-N-acetylglucosamine 1-carboxyvinyltransferase, gene murA (ECL_04571), UniProt P33038, EC 2.5.1.7
  phosphoenolpyruvate + UDP-N-acetyl-alpha-D-glucosamine = UDP-N-acetyl-3-O-(1-carboxyvinyl)-alpha-D-glucosamine + phosphate [RHEA:18681] PMID:20392080, PMID:22378791
  Regulation: In vitro inhibited by covalent binding of fosfomycin and the fungal product terreic acid in the presence of substrate UDP-N-acetylglucosamine, with an inactivation rate constant of 130 M(-1)sec(-1) for terreic acid.
  Location: Cytoplasm
  Evidence for the pathway: by sequence model
